Type: protein
Organism: Homo sapiens

Curated causal relations that act on it:
FOXJ1 (Forkhead box protein J1) increases the expression of [this protein] by transcriptional regulation.
  Evidence (PMID 23822649; Homo sapiens, basal cell): FOXJ1 expression in basal cells induced the expression of a panel of cilia-associated genes, including centrin 2 (CETN2); dynein, axonemal, heavy chain 11 (DNAH11); dynein, axonemal, intermediate chain 1 (DNAI1); dynein, axonemal, light intermediate chain 1 (DNALI1); EF-hand domain, C-terminal, containing 1 (EFHC1); sperm associated antigen 6 (SPAG6); tektin 1 (TEKT1), [this protein] and tubulin, alpha 1a (TUBA1A; Figure 3C and Additional file 2: Table S1).

Regulated entity: TEKT2
Identifier: Q9UIF3
Protein name: Tektin-2